Organism: Geotalea daltonii (strain DSM 22248 / JCM 15807 / FRC-32) (Geobacter daltonii)

Sub-pathway: CMP-3-deoxy-D-manno-octulosonate from 3-deoxy-D-manno-octulosonate and CTP
Step 1 of 1: 3-deoxy-manno-octulosonate cytidylyltransferase, gene kdsB (Geob_2272), UniProt B9M9Q4, EC 2.7.7.38
  3-deoxy-alpha-D-manno-oct-2-ulosonate + CTP = CMP-3-deoxy-beta-D-manno-octulosonate + diphosphate [RHEA:23448]
  Location: Cytoplasm
  Function: Activates KDO (a required 8-carbon sugar) for incorporation into bacterial lipopolysaccharide in Gram-negative bacteria.
  Evidence for the pathway: by sequence model

Pathway: CMP-3-deoxy-D-manno-octulosonate biosynthesis (nucleotide-sugar biosynthesis) in Geotalea daltonii (strain DSM 22248 / JCM 15807 / FRC-32) (Geobacter daltonii).
